Caption: Strategies employed to enhance the production of friedelin in S. cerevisiae. (A) The biosynthesis pathway of friedelin in S. cerevisiae. (B) Key genes (tHMG1, ERG20, ERG9, ERG1) of the MVA pathway were integrated into the genome of BY4741 to increase the metabolic flux of precursor 2,3-oxidosqualene. (C) Knock out genes affecting the MVA pathway by CRISPR/Cas9 technology, including BTS1, ROX1, YPL062w and YJL064w. The red X represents blocking. IPP: isopentenyl diphosphate; FPP: farnesyl diphosphate; GGPP: (E,E,E)-geranylgeranyl diphosphate; FRS: friedelin synthase.
Paper: Metabolic Engineering of Saccharomyces cerevisiae for High-Level Friedelin via Genetic Manipulation. Hai-Yun Gao, et al. Front Bioeng Biotechnol. 2022;10:805429. PMC8859104, F2
Pathway figure: Metabolic Engineering of Saccharomyces cerevisiae for High-Level Friedelin via Genetic Manipulation
